Caption: Umpolung pathway for chiral, nonracemic tertiary alcohol synthesis (top) and proposed mechanism for product formation of 456 and 457 (bottom).
Paper: Recent advances in Cu-catalyzed C(sp3)–Si and C(sp3)–B bond formation. Balaram S Takale, et al. Beilstein J Org Chem. 2020;16:691-737. PMC7176932, S72
Pathway figure: Umpolung pathway for chiral, nonracemic tertiary alcohol synthesis (top) and proposed mechanism for product formation of 456 and 457 (bottom)
